Csf1r: innate immunity interactions
Curated in InnateDB. Organism: Mus musculus.

- Birc2 interacts with Csf1r (physical association). coimmunoprecipitation, bone marrow, PMID 24656046
- Birc3 interacts with Csf1r (physical association). coimmunoprecipitation, bone marrow, PMID 24656046
- Csf1r interacts with Jun (physical association; Csf1r dna). chromatin immunoprecipitation assays, fibroblast, embryonic fibroblast cell line, PMID 19528235
- Csf1r interacts with Sfpi1 (physical association; Csf1r dna). unspecified method, PMID 16482219; chromatin immunoprecipitation assays, fibroblast, embryonic fibroblast cell line, PMID 19528235
- Traf2 interacts with Csf1r (physical association). coimmunoprecipitation, bone marrow, PMID 24656046
- Traf3 interacts with Csf1r (physical association). coimmunoprecipitation, bone marrow, PMID 24656046